Glucocorticoid receptor activation leading to hepatic steatosis
Homo sapiens pathway, WikiPathways WP5743
Classified as: liver disease pathway; fatty liver disease; hepatocyte

Molecular Adverse Outcome Pathway for AOP 318, "Glucocorticoid Receptor activation leading to hepatic steatosis". Key Event nodes and the relationships between them are from AOP-Wiki RDF 97191db (2026-08-01); the green pathway nodes are the molecular pathways mapped to each Key Event and approved in the molAOP Builder (snapshot 2026-08-13).

Interactions (the order is not curated; it follows the arrows of the diagram):
1. KE122: Increase, Glucocorticoid receptor activation is linked to [Glucocorticoid receptor pathway]
2. KE122: Increase, Glucocorticoid receptor activation -> KE1834: Decrease, Acyl-CoA dehydrogenases
3. KE1834: Decrease, Acyl-CoA dehydrogenases -> KE860: Decreased, Mitochondrial Fatty Acid Beta Oxidation
4. KE860: Decreased, Mitochondrial Fatty Acid Beta Oxidation is linked to [Fatty acid beta-oxidation]
5. KE860: Decreased, Mitochondrial Fatty Acid Beta Oxidation is linked to [Mitochondrial long chain fatty acid beta- oxidation]
6. KE860: Decreased, Mitochondrial Fatty Acid Beta Oxidation -> KE291: Accumulation, Triglyceride
7. KE291: Accumulation, Triglyceride is linked to [Triacylglyceride synthesis]
8. KE291: Accumulation, Triglyceride is linked to [Fatty acid and lipoprotein transport in hepatocytes]
9. KE291: Accumulation, Triglyceride -> KE459: Increase, Liver steatosis
10. KE459: Increase, Liver steatosis is linked to [Fatty acid beta-oxidation]
11. KE459: Increase, Liver steatosis is linked to [Lipid metabolism pathway]
12. KE459: Increase, Liver steatosis is linked to [Fatty acid transporters]
13. KE459: Increase, Liver steatosis is linked to [Fatty acid and lipoprotein transport in hepatocytes]

Linked pathways: Fatty acid transporters; Triacylglyceride synthesis; Fatty acid beta-oxidation; Glucocorticoid receptor pathway; Lipid metabolism pathway; Fatty acid and lipoprotein transport in hepatocytes; Mitochondrial long chain fatty acid beta- oxidation
Notes on components:
- [Fatty acid transporters]: molAOP Builder mapping: medium confidence, undefined connection; assessment relationship=None, basis=None, specificity=None, coverage=None; approved 2026-04-12T16:58:33.573911
- [Triacylglyceride synthesis]: molAOP Builder mapping: high confidence, causative connection; assessment relationship=causative, basis=known, specificity=specific, coverage=keysteps; approved 2026-07-29T16:51:24.931348
- [Fatty acid beta-oxidation]: molAOP Builder mapping: high confidence, causative connection; assessment relationship=causative, basis=known, specificity=specific, coverage=complete; approved 2026-07-29T16:50:23.066160
- [Glucocorticoid receptor pathway]: molAOP Builder mapping: medium confidence, responsive connection; assessment relationship=None, basis=None, specificity=None, coverage=None; approved 2026-03-16T14:15:29.509837
- [Lipid metabolism pathway]: molAOP Builder mapping: high confidence, other connection; assessment relationship=None, basis=None, specificity=None, coverage=None; approved 2026-04-12T16:58:26.778742
- [Fatty acid and lipoprotein transport in hepatocytes]: molAOP Builder mapping: medium confidence, causative connection; assessment relationship=causative, basis=likely, specificity=includes, coverage=keysteps; approved 2026-07-29T16:50:50.246329
- [Fatty acid beta-oxidation]: molAOP Builder mapping: medium confidence, undefined connection; assessment relationship=None, basis=None, specificity=None, coverage=None; approved 2026-04-12T16:58:52.473186
- [Mitochondrial long chain fatty acid beta- oxidation]: molAOP Builder mapping: high confidence, other connection; assessment relationship=None, basis=None, specificity=None, coverage=None; approved 2026-05-10T11:13:25.964476
- [Fatty acid and lipoprotein transport in hepatocytes]: molAOP Builder mapping: high confidence, causative connection; assessment relationship=causative, basis=likely, specificity=includes, coverage=keysteps; approved 2026-07-29T16:51:24.931274
References:
- Martens M et al. (2022) Providing Adverse Outcome Pathways from the AOP-Wiki in a Semantic Web Format to Increase Usability and Accessibility of the Content Appl In Vitro Toxicol. PMID 35388368
- Martens M et al. (2018) Introducing WikiPathways as a Data-Source to Support Adverse Outcome Pathways for Regulatory Risk Assessment of Chemicals and Nanomaterials Front Genet. PMID 30622555